Organism: Staphylococcus haemolyticus JCSC1435
Source: RegPrecise 3
Regulator type: Transcription factor
Regulation mode: repressor
Size: 28 genes in 14 operons
Method: comparative genomics reconstruction; positions are relative to the first gene's start codon

Regulated operons:
Operon ftnA
  Site: GATTATAATAATTATTATT at -101 (score 4.9)
  ftnA (SH1060): ferritin
Operon fhuD2
  Site: ATTGATAATCGTTTTCAAC at -30 (score 5.6)
  fhuD2 (SH0768): ferric hydroxamate binding protein of ABC transporter
Operon fhuA-fhuB-fhuG
  Site: TATGATAATTATTATCAAT at -69 (score 6.3)
  fhuA (SH2247): ferrichrome transport ATP-binding protein FhuA
  fhuB (SH2246): ferrichrome transport permease FhuB
  fhuG (SH2245): ferrichrome transport permease FhuG
Operon efeO-efeB-efeU
  Site: TTTGATAATGATTATCAAT at -158 (score 6.5)
  efeO (SH0684): Ferrous iron transport periplasmic protein EfeO
  efeB (SH0685): Ferrous iron transport peroxidase EfeB
  efeU (SH0686): Ferrous iron transport permease EfeU
Operon citB
  Site: AATGAAAATCATTCTCAAT at -202 (score 6)
  citB (SH1558): aconitate hydratase
Operon arlR-arlS
  Sites: ATTGATAATCATTTTCAAA at -245 (score 6.1); ATTGATAATCATTGTCAAT at -212 (score 6.2)
  arlR (SH1490): response regulator ArlR
  arlS (SH1491): signal transduction histidine kinase ArlS
Operon yfmC-yfmD-yfmE
  Site: ATTGATAATCGTTATCAAT at -62 (score 6.6)
  yfmC (SH0863): iron(III) dicitrate ABC transporter binding protein
  yfmD (SH0864): iron(III) dicitrate ABC transporter permease component
  yfmE (SH0865): iron(III) dicitrate ABC transporter permease component
Operon trxB
  Site: AATGATAATAATTATCATT at -51 (score 6.5)
  trxB (SH0681): ferredoxin--NADP reductase
Operon tatA-tatC
  Site: ATTGATAATATTTATCAAT at -70 (score 6.1)
  tatA (SH0688): putative sec-independant protein translocase
  tatC (SH0687): putative sec-independant protein translocase
Operon sstD2
  Site: ATTGAAAATGATTATCAAT at -51 (score 6.5)
  sstD2 (SH1529): putative siderophore ABC transporter
Operon SH2156-sstD3
  Site: ATTGATAATCGTTATCACT at -48 (score 6.3)
  SH2156: hypothetical protein
  sstD3 (SH2155): putative siderophore ABC transporter
Operon sstA-sstB-sstC-sstD
  Site: AATGATAATCATTATCGTT at -68 (score 6.2)
  sstA (SH2160): putative siderophore ABC transporter permease
  sstB (SH2159): putative siderophore ABC transporter permease
  sstC (SH2158): putative siderophore ABC transporter ATP-binding protein
  sstD (SH2157): putative siderophore ABC transporter
Operon SA1982-iucC-SA1980
  Site: AATGATATTCATTATCAAT at -54 (score 6.4)
  SA1982 (SH0860): putative permease of the major facilitator superfamily
  iucC (SH0861): putative aerobactin biosynthesis protein, IucA/IucC family
  SA1980 (SH0862): putative amino acid racemase
Operon iucB
  Site: ATTGATAATGAATATCATT at -79 (score 6.4)
  iucB (SH0859): putative aerobactin biosynthesis protein, IucA/IucC family

Regulon: Fur regulon
Biological process: Iron homeostasis
Effector: Iron ion, (Fe2+)
Regulator family: FUR
Regulator locus tag: SH1418
Regulog: Fur - Staphylococcaceae
